Organism: Pseudomonas aeruginosa PAO1
Source: PAMDB

Proteins
Branched-chain-amino-acid aminotransferase (ilvE, PA5013); probable enoyl-CoA hydratase/isomerase (PA3591); probable enoyl CoA-hydratase/isomerase (PA3426); Fatty acid oxidation complex subunit alpha (fadB, PA3014); probable enoyl-CoA hydratase/isomerase (PA2841); probable enoyl-CoA hydratase/isomerase (PA1821); probable enoyl-CoA hydratase/isomerase (PA1748); probable enoyl-CoA hydratase/isomerase (PA1629); probable enoyl-CoA hydratase/isomerase (PA1240); probable enoyl-CoA hydratase/isomerase (PA0745); probable enoyl-CoA hydratase/isomerase (PA4980); probable enoyl-CoA hydratase/isomerase (PA4330); probable enoyl-CoA hydratase/isomerase (PA2767); probable enoyl-CoA hydratase/isomerase (PA1021); probable enoyl-CoA hydratase/isomerase (PA0744); probable acyl-CoA thiolase (PA4785); probable acyl-CoA thiolase (PA3589); Acetyl-CoA acetyltransferase (atoB, PA2001); probable acyl-CoA thiolase (PA1736)

Metabolites
CO2; 2-methylbutanoyl-CoA; coenzyme+A; propanoyl-CoA; acetyl-CoA; (E)-2-methylcrotonoyl-CoA; H2O; 2-methyl-3-hydroxybutyryl-CoA; NAD+; H+; NADH; 2-methylacetoacetyl-CoA; 2-oxoglutarate; L-isoleucine; L-glutamate; (S)-3-methyl-2-oxopentanoate

Pathway: isoleucine degradation I (ILEUDEG-PWY)